# Ebp, emopamil binding protein (sterol isomerase) (Rattus norvegicus)

Lipid-related gene in the LIPID MAPS Proteome Database (LMP012895). Gene ID 117278. UniProt Q9JJ46.

Map Location: Xq13
EC Number: 5.3.3.5
Summary: catalyses the conversion of 5-alpha-cholest-8-en-3-beta-ol to 5-alpha-cholest-7-en-3-beta-ol in cholesterol biosynthesis [RGD, Feb 2006]
Catalytic Activity: 5-alpha-cholest-7-en-3-beta-ol = 5-alpha- cholest-8-en-3-beta-ol.
Function: Catalyzes the conversion of Delta(8)-sterols to their corresponding Delta(7)-isomers
Pathway: Steroid biosynthesis; cholesterol biosynthesis.
Similarity: Belongs to the EBP family
Subcellular Location: Endoplasmic reticulum membrane {ECO:0000250}; Multi-pass membrane protein .
KEGG pathways: Cholesterol biosynthesis, squalene 2,3-epoxide => cholesterol; Metabolic pathways; Steroid biosynthesis
Reactome pathways: Cholesterol biosynthesis; Metabolism; Metabolism of lipids and lipoproteins
GO function: C-8 sterol isomerase activity (IDA); cholestenol delta-isomerase activity (IEA)
GO process: cholesterol biosynthetic process (IDA); hemopoiesis (IEA); sterol biosynthetic process (TAS)
GO component: endoplasmic reticulum (IEA); integral component of membrane (IEA); intracellular membrane-bounded organelle (IDA)
Domains: Emopamil-binding protein